superpathway of indole-3-acetate conjugate biosynthesis

Source: MetaCyc pathway diagram

Identifier: PWY-1782

Processes:
1. (indol-3-yl)acetate + UDP-α-D-glucose => 1-O-(indol-3-ylacetyl)-β-D-glucose + UDP
   catalysed by: indole-3-acetic acid glucosyltransferase / abscisic acid glucosyltransferase; IAA-glucose synthase (inhibited by IAA-N-Glc, diphosphate, a 1,2-diacyl-sn-glycerol 3-phosphate, a 1-phosphatidyl-1D-myo-inositol, an L-1-phosphatidylethanolamine, 2,4-dichlorophenoxyacetate, trans-zeatin, UDP)
2. 1-O-(indol-3-ylacetyl)-β-D-glucose + myo-inositol => D-glucopyranose + 1D-1-O-(indol-3-yl)acetyl-myo-inositol
   catalysed by: IAA-myo-inositol synthase
3. 1D-1-O-(indol-3-yl)acetyl-myo-inositol + UDP-β-L-arabinopyranose => H+ + UDP + indole-3-yl-acetyl-myo-inositol L-arabinoside
4. 1D-1-O-(indol-3-yl)acetyl-myo-inositol + UDP-α-D-galactose => UDP + H+ + 5-O-(indol-3-ylacetyl-myo-inositol) D-galactoside
   catalysed by: indol-3-ylacetyl-myo-inositol galactoside synthase
5. (indol-3-yl)acetate + phe + ATP => H+ + IAA-Phe + AMP + diphosphate
   catalysed by: indole-3-acetyl amido synthetase; indole-3-acetyl-amido synthetase
6. (indol-3-yl)acetate + ala + ATP => IAA-Ala + H+ + diphosphate + AMP
   catalysed by: indole-3-acetyl amido synthetase
7. gln + (indol-3-yl)acetate + ATP => H+ + AMP + diphosphate + IAA-Gln
   catalysed by: indole-3-acetyl amido synthetase
8. ATP + (indol-3-yl)acetate + val => diphosphate + IAA-Val + AMP + H+
   catalysed by: indole-3-acetyl amido synthetase; indole-3-acetyl-amido synthetase
9. (indol-3-yl)acetate + leu + ATP => H+ + IAA-Leu + diphosphate + AMP
   catalysed by: indole-3-acetyl amido synthetase
10. ATP + (indol-3-yl)acetate + asp => H+ + AMP + diphosphate + IAA-Asp
   catalysed by: indole-3-acetyl amido synthetase; indole-3-acetyl-amido synthetase
11. glu + ATP + (indol-3-yl)acetate => IAA-Glu + H+ + AMP + diphosphate
   catalysed by: indole-3-acetyl amido synthetase; indole-3-acetyl-amido synthetase
